L-arginine biosynthesis in Alteromonas mediterranea (strain DSM 17117 / CIP 110805 / LMG 28347 / Deep ecotype)

Class: Amino-acid biosynthesis

Sub-pathway: L-arginine from L-ornithine and carbamoyl phosphate
Step 3 of 3: Argininosuccinate lyase, gene argH (MADE_1002645), UniProt B4S0H4, EC 4.3.2.1
  2-(N(omega)-L-arginino)succinate = fumarate + L-arginine [RHEA:24020]
  Location: Cytoplasm
  Evidence for the pathway: by sequence model

Sub-pathway: N(2)-acetyl-L-ornithine from L-glutamate
Step 2 of 4: Acetylglutamate kinase, gene argB (MADE_1002660), UniProt B4S0H7, EC 2.7.2.8
  N-acetyl-L-glutamate + ATP = N-acetyl-L-glutamyl 5-phosphate + ADP [RHEA:14629]
  Location: Cytoplasm
  Evidence for the pathway: by sequence model
Step 3 of 4: N-acetyl-gamma-glutamyl-phosphate reductase, gene argC (MADE_1002665), UniProt B4S0H8, EC 1.2.1.38
  N-acetyl-L-glutamate 5-semialdehyde + phosphate + NADP(+) = N-acetyl-L-glutamyl 5-phosphate + NADPH + H(+) [RHEA:21588]
  Location: Cytoplasm
  Evidence for the pathway: by sequence model
